2-Naphthoic acid <=> 5,6,7,8-Tetrahydro-2-naphthoic acid
KEGG reaction R06898

Equation:
2-Naphthoic acid <=> 5,6,7,8-Tetrahydro-2-naphthoic acid

Compounds:
- 2-Naphthoic acid (C14101, C11H8O2)
- 5,6,7,8-Tetrahydro-2-naphthoic acid (C14111, C11H12O2)

Substrate-product pairs:
- 2-Naphthoic acid / 5,6,7,8-Tetrahydro-2-naphthoic acid (RC01698)

Pathways:
- Naphthalene degradation (map00626)
- Microbial metabolism in diverse environments (map01120)

Comment:
- unclear reaction
